Reaction: acetyl-CoA:(19E)-17,18-epoxy-17-hydroxycur-19-ene N-acetyltransferase
KEGG reaction R13335

## Equation
Wieland-Gumlich aldehyde + Acetyl-CoA <=> Diaboline + CoA

## Compounds
  CoA (C00010, C21H36N7O16P3S)
  Acetyl-CoA (C00024, C23H38N7O17P3S)
  Wieland-Gumlich aldehyde (C22925)
  Diaboline (C22926)

## Pathways
  rn00901
  Indole alkaloid biosynthesis
  rn01110
  Biosynthesis of secondary metabolites

## Enzymes
  (19E)-17,18-epoxy-17-hydroxycur-19-ene N-acetyltransferase (EC 2.3.1.326)

## Orthologs
  (19E)-17,18-epoxy-17-hydroxycur-19-ene N-acetyltransferase (AT, K27785)

## Comment
  BAHD acyltransferase

## References
  Hong B et al. Biosynthesis of strychnine. Nature 607:617-622 (2022) DOI: 10.1038/s41586-022-04950-4 PMID:35794473
